OptFlux repository model iBP722: Nucleotide Salvage Pathway
Organism: an organism that the file does not name
65 reactions and 34 genes.
The model file names no subsystems; reactions are grouped by the subsystem or pathway that their identifiers have in BiGG, VMH, KEGG or MetaCyc, so a group may be only a fragment of its pathway.

1. 2'-Deoxycytidine 5'-monophosphate phosphohydrolase (NTD3), EC 3.1.3.5
   H2O + dCMP → Orthophosphate + Deoxycytidine  (cytosol)
   Genes: Asuc_1925

2. deoxycytidine aminohydrolase (DCYTD), EC 3.5.4.5
   H2O + Deoxycytidine → NH4+ + Deoxyuridine  (cytosol)
   Genes: Asuc_0425

3. ATP:deoxyuridine 5'-phosphotransferase (DURIK1), EC 2.7.1.21
   Deoxyuridine + ATP → dUMP + ADP  (cytosol)
   Genes: Asuc_2065

4. 5,10-Methylenetetrahydrofolate:dUMP C-methyltransferase (TMDS), EC 2.1.1.45
   dUMP + 5,10-Methylenetetrahydrofolate → Dihydrofolate + dTMP  (cytosol)
   Genes: Asuc_0725

5. Thymidylate 5'-phosphohydrolase (NTD5), EC 3.1.3.5
   H2O + dTMP → Thymidine + Orthophosphate  (cytosol)
   Genes: Asuc_1925

6. ATP:thymidine 5'-phosphotransferase (TMDK1), EC 2.7.1.21
   Thymidine + ATP → ADP + dTMP  (cytosol)
   Genes: Asuc_2065

7. ATP:dTMP phosphotransferase (DTMPK), EC 2.7.4.9
   ATP + dTMP → dTDP + ADP  (cytosol)
   Genes: Asuc_1867

8. ATP:dTDP phosphotransferase (NDPK4), EC 2.7.4.6
   dTDP + ATP → ADP + dTTP  (cytosol)
   Genes: Asuc_0834

9. Cytidine-5'-monophosphate phosphohydrolase (NTD4), EC 3.1.3.5
   H2O + CMP → Cytidine + Orthophosphate  (cytosol)
   Genes: Asuc_1925 or Asuc_0562

10. ATP:cytidine 5'-phosphotransferase (CYTDK1), EC 2.7.1.48
   Cytidine + ATP → ADP + CMP  (cytosol)
   Genes: Asuc_0871

11. GTP:cytidine 5'-phosphotransferase (CYTDK2), EC 2.7.1.48
   Cytidine + GTP ⇌ CMP + GDP  (cytosol)
   Genes: Asuc_0871

12. Cytidine aminohydrolase (CYTD), EC 3.5.4.5
   Cytidine + H2O → NH4+ + Uridine  (cytosol)
   Genes: Asuc_0425

13. uridine:phosphate alpha-D-ribosyltransferase (PYNP2r), EC 2.4.2.3
   Uridine + Orthophosphate ⇌ Uracil + alpha-D-Ribose 1-phosphate  (cytosol)
   Genes: Asuc_0427

14. Adenosine:phosphate alpha-D-ribosyltransferase (PUNP1), EC 2.4.2.1
   Orthophosphate + Adenosine ⇌ Adenine + alpha-D-Ribose 1-phosphate  (cytosol)
   Genes: Asuc_0624

15. AMP:diphosphate phospho-D-ribosyltransferase (ADPT), EC 2.4.2.7
   AMP + Diphosphate ⇌ Adenine + 5-Phospho-alpha-D-ribose 1-diphosphate  (cytosol)
   Genes: Asuc_0970

16. Deoxyadenosine:orthophosphate ribosyltransferase (PUNP2), EC 2.4.2.1
   Orthophosphate + Deoxyadenosine ⇌ Adenine + 2-Deoxy-D-ribose 1-phosphate  (cytosol)
   Genes: Asuc_0624

17. Deoxyinosine:orthophosphate ribosyltransferase (PUNP6), EC 2.4.2.1
   Orthophosphate + Deoxyinosine ⇌ Hypoxanthine + 2-Deoxy-D-ribose 1-phosphate  (cytosol)
   Genes: Asuc_0624

18. Deoxyguanosine:orthophosphate ribosyltransferase (PUNP4), EC 2.4.2.1
   Deoxyguanosine + Orthophosphate ⇌ Guanine + 2-Deoxy-D-ribose 1-phosphate  (cytosol)
   Genes: Asuc_0624

19. GMP:diphosphate 5-phospho-alpha-D-ribosyltransferase (GUAPRT), EC 2.4.2.22, 2.4.2.8
   Guanine + 5-Phospho-alpha-D-ribose 1-diphosphate → GMP + Diphosphate  (cytosol)
   Genes: Asuc_0179 or Asuc_0811

20. Guanosine 5'-monophosphate phosphohydrolase (NTD9), EC 3.1.3.5
   GMP + H2O → Guanosine + Orthophosphate  (cytosol)
   Genes: Asuc_0562

21. guanosine:phosphate alpha-D-ribosyltransferase (PUNP3), EC 2.4.2.1
   Guanosine + Orthophosphate → Guanine + alpha-D-Ribose 1-phosphate  (cytosol)
   Genes: Asuc_0624

22. Xanthosine:orthophosphate ribosyltransferase (PUNP7), EC 2.4.2.1
   Xanthosine + Orthophosphate ⇌ Xanthine + alpha-D-Ribose 1-phosphate  (cytosol)
   Genes: Asuc_0624

23. XMP:pyrophosphate phosphoribosyltransferase (XPPT), EC 2.4.2.22
   Xanthine + 5-Phospho-alpha-D-ribose 1-diphosphate → Xanthosine 5'-phosphate + Diphosphate  (cytosol)
   Genes: Asuc_0179

24. ATP:GMP phosphotransferase (GK1), EC 2.7.4.8
   GMP + ATP → ADP + GDP  (cytosol)
   Genes: Asuc_1026

25. IMP:diphosphate phospho-D-ribosyltransferase (HXPRT), EC 2.4.2.8
   Hypoxanthine + 5-Phospho-alpha-D-ribose 1-diphosphate → Diphosphate + IMP  (cytosol)
   Genes: Asuc_0811

26. UMP:diphosphate phospho-alpha-D-ribosyltransferase (UPPRT), EC 2.4.2.9
   Uracil + 5-Phospho-alpha-D-ribose 1-diphosphate → Diphosphate + UMP  (cytosol)
   Genes: Asuc_1771 or Asuc_0731

27. Uridine 5'-monophosphate phosphohydrolase (NTD2), EC 3.1.3.5
   H2O + UMP → Uridine + Orthophosphate  (cytosol)
   Genes: Asuc_1925 or Asuc_0562

28. ATP:uridine 5'-phosphotransferase (URIK1), EC 2.7.1.48
   Uridine + ATP → ADP + UMP  (cytosol)
   Genes: Asuc_0871

29. ATP:UMP phosphotransferase (UMPK), EC 2.7.4.22
   ATP + UMP → ADP + UDP  (cytosol)
   Genes: Asuc_0655

30. GTP:uridine 5'-phosphotransferase (URIK2), EC 2.7.1.48
   GTP + Uridine → GDP + UMP  (cytosol)
   Genes: Asuc_0871

31. 2'-Deoxyadenosine 5'-monophosphate phosphohydrolase (NTD6), EC 3.1.3.5
   H2O + dAMP → Orthophosphate + Deoxyadenosine  (cytosol)
   Genes: Asuc_1925

32. ATP:nicotinamide-nucleotide adenylyltransferase (NNATr), EC 2.7.7.1
   ATP + Nicotinate D-ribonucleotide → Deamino-NAD+ + Diphosphate  (cytosol)
   Genes: Asuc_0487

33. ATP diphosphate-lyase (cyclizing (ADNCYC), EC 4.6.1.1
   ATP → Diphosphate + 3',5'-Cyclic AMP  (cytosol)
   Genes: UNDEFINED or Asuc_0361

34. adenosine 3',5'-phosphate 5'-nucleotidohydrolase (PDE1), EC 3.1.4.17
   H2O + 3',5'-Cyclic AMP → AMP  (cytosol)
   Genes: Asuc_0842

35. 2'-Deoxyguanosine 5'-diphosphate:oxidized-thioredoxin 2'-oxidoreductase (RNDR2), EC 1.17.4.1
   GDP + Thioredoxin → Thioredoxin disulfide + H2O + dGDP  (cytosol)
   Genes: Asuc_1466 or Asuc_1480

36. ATP:dGDP phosphotransferase (NDPK5), EC 2.7.4.6
   dGDP + ATP → dGTP + ADP  (cytosol)
   Genes: Asuc_0834

37. 2'-Deoxyguanosine 5'-triphosphate diphosphohydrolase (NTPP1), EC 3.6.1.19
   dGTP + H2O → Diphosphate + dGMP  (cytosol)
   Genes: Asuc_1872

38. 2'-Deoxyguanosine 5'-monophosphate phosphohydrolase (NTD8), EC 3.1.3.5
   H2O + dGMP → Deoxyguanosine + Orthophosphate  (cytosol)
   Genes: Asuc_1925 or Asuc_0562

39. ATP:dGMP phosphotransferase (DGK1), EC 2.7.4.8
   dGMP + ATP → ADP + dGDP  (cytosol)
   Genes: Asuc_1026

40. 2'-Deoxyuridine 5'-diphosphate:oxidized-thioredoxin 2'-oxidoreductase (RNDR4), EC 1.17.4.1
   UDP + Thioredoxin → Thioredoxin disulfide + dUDP + H2O  (cytosol)
   Genes: Asuc_1466 or Asuc_1480

41. ATP:dUDP phosphotransferase (NDPK6), EC 2.7.4.6
   dUDP + ATP → ADP + dUTP  (cytosol)
   Genes: Asuc_0834

42. dUTP nucleotidohydrolase (DUTPDP), EC 3.6.1.19, 3.6.1.23
   H2O + dUTP → dUMP + Diphosphate  (cytosol)
   Genes: Asuc_0011 or Asuc_1872

43. 2'-Deoxyadenosine 5'-diphosphate:oxidized-thioredoxin 2'-oxidoreductase (RNDR1), EC 1.17.4.1
   ADP + Thioredoxin → Thioredoxin disulfide + dADP + H2O  (cytosol)
   Genes: Asuc_1466 or Asuc_1480

44. ATP:dADP phosphotransferase (NDPK8), EC 2.7.4.6
   dADP + ATP → ADP + dATP  (cytosol)
   Genes: Asuc_0834

45. ADP-ribose ribophosphohydrolase (ADPRDP), EC 3.6.1.13
   ADP-ribose + H2O → alpha-D-Ribose 5-phosphate + AMP  (cytosol)
   Genes: Asuc_0841 or Asuc_0224

46. Inosine 5'-triphosphate pyrophosphohydrolase (NTPP9), EC 3.6.1.8
   ITP + H2O → Diphosphate + IMP  (cytosol)
   Genes: Asuc_0054

47. GTP diphosphohydrolase (diphosphate-forming) (NTPP2), EC 3.6.1.8
   GTP + H2O → GMP + Diphosphate  (cytosol)
   Genes: Asuc_0054

48. P1,P4-bis(5'-adenosyl)-tetraphosphate nucleotidebisphosphohydrolase (AP4AH), EC 3.6.1.41
   H2O + P1,P4-Bis(5'-adenosyl) tetraphosphate → 2 ADP  (cytosol)
   Genes: Asuc_0734

49. ATP:dCMP phosphotransferase (CYTK2), EC 2.7.4.25
   dCMP + ATP → ADP + dCDP  (cytosol)
   Genes: Asuc_1553

50. ATP:dCDP phosphotransferase (NDPK7), EC 2.7.4.6
   dCDP + ATP → dCTP + ADP  (cytosol)
   Genes: Asuc_0834

51. dCTP aminohydrolase (DCTPD), EC 3.5.4.13
   dCTP + H2O → NH4+ + dUTP  (cytosol)
   Genes: Asuc_0872

52. ATP:CMP phosphotransferase (CYTK1), EC 2.7.4.25
   CMP + ATP → CDP + ADP  (cytosol)
   Genes: Asuc_1553

53. 2'-Deoxycytidine diphosphate:oxidized-thioredoxin 2'-oxidoreductase (RNDR3), EC 1.17.4.1
   CDP + Thioredoxin → Thioredoxin disulfide + H2O + dCDP  (cytosol)
   Genes: Asuc_1466 or Asuc_1480

54. ATP:CDP phosphotransferase (NDPK3), EC 2.7.4.6
   CDP + ATP → ADP + CTP  (cytosol)
   Genes: Asuc_0834

55. CTP diphosphohydrolase (diphosphate-forming) (NTPP4), EC 3.6.1.8
   H2O + CTP → Diphosphate + CMP  (cytosol)
   Genes: Asuc_0054

56. 2'-Deoxyuridine 5'-triphosphate:oxydized-thioredoxin 2'-oxidoreductase (RNTR3), EC 1.17.4.2
   CTP + Thioredoxin → dCTP + Thioredoxin disulfide + H2O  (cytosol)
   Genes: Asuc_1407

57. ATP:UDP phosphotransferase (NDPK2), EC 2.7.4.6
   UDP + ATP → UTP + ADP  (cytosol)
   Genes: Asuc_0834

58. 2'-Deoxyuridine 5'-triphosphate:oxydized-thioredoxin 2'-oxidoreductase (RNTR4), EC 1.17.4.2
   UTP + Thioredoxin → Thioredoxin disulfide + H2O + dUTP  (cytosol)
   Genes: Asuc_1407

59. ATP:GDP phosphotransferase (NDPK1), EC 2.7.4.6
   ATP + GDP → GTP + ADP  (cytosol)
   Genes: Asuc_0834

60. ATP:AMP phosphotransferase (ADK1), EC 2.7.4.3
   AMP + ATP → 2 ADP  (cytosol)
   Genes: Asuc_1819

61. 2'-Deoxyguanosine 5'-triphosphate:oxydized-thioredoxin 2'-oxidoreductase (RNTR2), EC 1.17.4.2
   GTP + Thioredoxin → Thioredoxin disulfide + dGTP + H2O  (cytosol)
   Genes: Asuc_1407

62. inosine:phosphate alpha-D-ribosyltransferase (PUNP5), EC 2.4.2.1
   Orthophosphate + Inosine → Hypoxanthine + alpha-D-Ribose 1-phosphate  (cytosol)
   Genes: Asuc_0624

63. Cytosine aminohydrolase (CSND), EC 3.5.4.1
   H2O + Cytosine → NH4+ + Uracil  (cytosol)
   Genes: Asuc_1190

64. XTP pyrophosphohydrolase (NTPP11), EC 3.6.1.19
   H2O + XTP → Xanthosine 5'-phosphate + Diphosphate  (cytosol)
   Genes: Asuc_1872

65. 2'-Deoxyinosine-5'-triphosphate pyrophosphohydrolase (NTPP10), EC 3.6.1.19
   dITP + H2O → 2'-Deoxyinosine 5'-phosphate + Diphosphate  (cytosol)
   Genes: Asuc_1872

Genes: Asuc_0425, Asuc_1925, Asuc_0562, Asuc_0487, Asuc_0427, Asuc_0725, UNDEFINED, Asuc_0361, Asuc_1466, Asuc_1480, Asuc_2065, Asuc_0179, Asuc_0811, Asuc_0871, Asuc_0841, Asuc_0224, Asuc_0054, Asuc_1872, Asuc_0734, Asuc_1867, Asuc_0872, Asuc_1553, Asuc_1026, Asuc_0834, Asuc_1819, Asuc_0011, Asuc_1407, Asuc_0970, Asuc_0842, Asuc_0624, Asuc_1190, Asuc_0655, Asuc_1771, Asuc_0731